MNXR129881: thymidylate synthase

Reaction: (4R,5R)-1,2-dithiane-4,5-diol (MNXM1105777) + dUMP (MNXM234) + bromide (MNXM740736) = 5-Bromo-dUMP (MNXM164338) + L-1,4-dithiothreitol (MNXM735884)
Not balanced or not checked.
Compounds:
- (4R,5R)-1,2-dithiane-4,5-diol (MNXM1105777; chebi:42147), C4H8O2S2, charge 0, SMILES O[C@H]1CSSC[C@@H]1O
- dUMP (MNXM234; chebi:246422), C9H11N2O8P, charge -2, SMILES O=C1C=CN([C@H]2C[C@H](O)[C@@H](COP(=O)([O-])[O-])O2)C(=O)N1
- bromide (MNXM740736; chebi:15858), Br, charge -1, SMILES [Br-]
- 5-Bromo-dUMP (MNXM164338; sabiorkM:25580)
- L-1,4-dithiothreitol (MNXM735884; chebi:42106), C4H10O2S2, charge 0, SMILES O[C@@H](CS)[C@@H](O)CS
EC numbers: 2.1.1.45 (thymidylate synthase)

The same reaction in each source database:
- SABIO-RK 10615: 1,4-Dithiothreitol + 5-Bromo-dUMP = dUMP + Oxidized dithiothreitol + Hydrobromic acid
